flavonol synthase
Rhea reaction RHEA:21088

Enzyme classification: EC 1.14.20.6, flavonol synthase
Equation: a (2R,3R)-dihydroflavonol + 2-oxoglutarate + O2 = a flavonol + succinate + CO2 + H2O
Left side:
- a (2R,3R)-dihydroflavonol [(2R,3R)-dihydroflavonol]: CHEBI:138188; formula C15H3O3R9, charge 0; SMILES *c1c(*)c(*)c([C@H]2Oc3c(*)c(*)c(*)c(*)c3C(=O)[C@@H]2O)c(*)c1*
- 2-oxoglutarate [2-oxoglutarate(2−)]: CHEBI:16810; formula C5H4O5, charge -2; SMILES O=C([O-])CCC(=O)C(=O)[O-]
- O2 [dioxygen]: CHEBI:15379; formula O2, charge 0; SMILES O=O
Right side:
- a flavonol [flavonols]: CHEBI:28802; formula C15HO3R9, charge 0; SMILES *c1c(*)c(*)c(-c2oc3c(*)c(*)c(*)c(*)c3c(=O)c2O)c(*)c1*
- succinate [succinate(2−)]: CHEBI:30031; formula C4H4O4, charge -2; SMILES O=C([O-])CCC(=O)[O-]
- CO2 [carbon dioxide]: CHEBI:16526; formula CO2, charge 0; SMILES O=C=O
- H2O [water]: CHEBI:15377; formula H2O, charge 0; SMILES O
Reaction SMILES (left to right): *C1=C(*)C(*)=C([C@H]2OC3=C(*)C(*)=C(*)C(*)=C3C(=O)[C@@H]2O)C(*)=C1*.O=C([O-])CCC(=O)C(=O)[O-].O=O>>*C1=C(*)C(*)=C(C2=C(O)C(=O)C3=C(O2)C(*)=C(*)C(*)=C3*)C(*)=C1*.O=C([O-])CCC(=O)[O-].O=C=O.[H]O[H]
Status: approved, chemically balanced.
Gene Ontology function: GO:0045431 flavonol synthase activity
Cross-references: MetaCyc RXN-17679; KEGG R07368
General form of 3 reaction(s):
- (2R,3R)-dihydrokaempferol + 2-oxoglutarate + O2 = kaempferol + succinate + CO2 + H2O + H(+) (RHEA:61132)
- (2R,3R)-dihydroquercetin + 2-oxoglutarate + O2 = quercetin + succinate + CO2 + H2O + H(+) (RHEA:61136)
- (2R,3R)-dihydromyricetin + 2-oxoglutarate + O2 = myricetin + succinate + CO2 + H2O + H(+) (RHEA:61140)

Enzymes curated in Swiss-Prot (13 proteins, 9 organisms):
- Arabidopsis thaliana (Mouse-ear cress): FLS6, Probable flavonol synthase 6 (F4K7D5); FLS4, Probable flavonol synthase 4 (F4KAS1); FLS1, Flavonol synthase/flavanone 3-hydroxylase (Q96330; by similarity); FLS5, Probable flavonol synthase 5 (Q9FFQ4); FLS3, Flavonol synthase 3 (Q9FFQ5; physiological direction left-to-right; experimental; PMID:19433090)
- Crocosmia x crocosmiiflora (Montbretia) (Crocosmia aurea x Crocosmia pottsii): FLS1, Flavonol synthase 1 (A0A4D6Q440; physiological direction left-to-right; experimental; PMID:31004005)
- Petroselinum crispum (Parsley) (Petroselinum hortense): FLS, Flavonol synthase/flavanone 3-hydroxylase (Q7XZQ6; experimental; PMID:12782296)
- Citrus unshiu (Satsuma mandarin) (Citrus nobilis var. unshiu): FLS, Flavonol synthase/flavanone 3-hydroxylase (Q9ZWQ9; by similarity)
- Eustoma russellianum (Showy prairie gentian) (Eustoma grandiflorum): FLS, Flavonol synthase/flavanone 3-hydroxylase (Q9M547; by similarity)
- Malus domestica (Apple) (Pyrus malus): FLS, Flavonol synthase/flavanone 3-hydroxylase (Q9XHG2; by similarity)
- Matthiola incana (Common stock) (Cheiranthus incanus): Flavonol synthase/flavanone 3-hydroxylase (O04395; by similarity)
- Petunia hybrida (Petunia): FL, Flavonol synthase/flavanone 3-hydroxylase (Q07512; by similarity)
- Solanum tuberosum (Potato): Flavonol synthase/flavanone 3-hydroxylase (Q41452; by similarity)

Literature: PMID:12180990, PMID:14570878, PMID:12782296, PMID:12620339
